calyculin A
Mesocricetus auratus, Comparative Toxicogenomics Database, MeSH C059041

Calyculin A results in increased phosphorylation of protein:
- ADRA1B (PMID 10683197)
